Curated chemical-gene interactions, Comparative Toxicogenomics Database
Organism: Canis lupus familiaris

Interactions in context:
- CYP2D15 affects the metabolism of the compound (PMID 7786018)

Effects on cell and tissue processes:
- [the compound affects the abundance of Calcium] which results in increased apoptotic process, in Kidney, Cells, Cultured (PMID 15763426)
- the compound results in increased apoptotic process, in Kidney, Cells, Cultured (PMID 15763426)
- the compound results in increased cell population proliferation, in Kidney, Cells, Cultured (PMID 15763426)
- the compound inhibits the reaction [Propranolol results in decreased regulation of blood pressure], in Blood Vessels (PMID 2463453)

Compound: Desipramine (MeSH D003891)
